# 5'-nucleotidase domain-containing protein 3 (gene NT5DC3, UniProt Q86UY8, HMDBP08772, locus 12q22-q23.1); also called GRP94-neighboring nucleotidase

Organism: Homo sapiens
EC: 3.1.3.-
General function: Involved in hydrolase activity
Domains: 5_nucleotid (PF05761)

## Associated metabolites
Magnesium

## References
PMID 14702039, PMID 15489334, PMID 15547748